Selenocysteinyl-tRNA(Sec) biosynthesis in Nitrosomonas europaea (strain ATCC 19718 / CIP 103999 / KCTC 2705 / NBRC 14298)

Class: Aminoacyl-tRNA biosynthesis

Sub-pathway: L-seryl-tRNA(Sec) from L-serine and tRNA(Sec)
Step 1 of 1: Serine--tRNA ligase, gene serS (NE0180), UniProt Q820S5, EC 6.1.1.11
  tRNA(Ser) + L-serine + ATP = L-seryl-tRNA(Ser) + AMP + diphosphate + H(+) [RHEA:12292]
  tRNA(Sec) + L-serine + ATP = L-seryl-tRNA(Sec) + AMP + diphosphate + H(+) [RHEA:42580]
  Location: Cytoplasm
  Function: Catalyzes the attachment of serine to tRNA(Ser). Is also able to aminoacylate tRNA(Sec) with serine, to form the misacylated tRNA L-seryl-tRNA(Sec), which will be further converted into selenocysteinyl-tRNA(Sec).
  Evidence for the pathway: by sequence model
